Pathway figure: ARF impinges both on developmental processes (male germ cell development and ocular development in mice) and tumor angiogenesis
Paper: ARF: a versatile DNA damage response ally at the crossroads of development and tumorigenesis. Athanassios Kotsinas, et al. Front Genet. 2014;5:236. PMC4106421, F2
Candidate Homo sapiens genes, from OCR of the figure and alias matching: ATM, PDGFB, PDGFRB
Candidate Mus musculus genes, from OCR of the figure and alias matching: Atm, Pdgfb, Pdgfrb

Caption: ARF impinges both on developmental processes (male germ cell development and ocular development in mice) and tumor angiogenesis. ARF is essential for normal spermatogenesis in mice possibly through interacting with the meiotic repair machinery. In the ocular development of the mouse, ARF is required for the involution of the hyaloid vascular system (HVS); a transient network of vessels that provides nutrients to the developing oculus. This is accomplished via a pathway in which ARF blocks platelet-derived growth factor receptor β (PDGFRβ)-dependent signaling which in turn, is necessary for the investment of vessels by mural cells and their maintenance. This may also be possibly regulated via the ARF-dependent inhibition of internal ribosome entry site (IRES)-mediated translation of PDGFRβ. ARF can also suppress the IRES-mediated translation of vascular endothelial growth factor A (VEGFA), thereby inhibiting tumor angiogenesis. Unpublished data indicate that the stabilization of endogenous ARF upon inhibition of ataxia-telangiectasia mutated (ATM) kinase activity can also result in a decrease in VEGF levels; although it is not known whether the underlying mechanism involves the suppression of IRES-mediated translation of VEGF or an IRES-independent route. It may even involve a route that is not associated with the control of VEGF at the translational level. (The ATM/ARF/VEGF pathway is shown by lines.) ATM kinase itself, independently of ARF, has also been incriminated in pathological angiogenesis in adult mouse oculus and cancer (), but these effects are not depicted here for reasons of clarity. (HA, hyaloid artery.)
